Caption: The pathway of methanol assimilation in E. coli. Heterologous enzymes required for methanol assimilation in E. coli are shown in blue. Methanol dehydrogenase (Mdh) catalyzes the thermodynamically uphill NAD-dependent oxidation of methanol to formaldehyde (ΔG0′ = +34.2 kJ mol−1), which is ligated to ribulose 5-phosphate (Ru5P) in an aldol reaction catalyzed by hexulose phosphate synthase (Hps). The resulting hexulose (H6P) is isomerized by phosphohexulose isomerase (Phi) to fructose 6-phosphate (F6P), which is metabolized through native E. coli central metabolism. A portion of the F6P must be used to regenerate Ru5P through the ribulose monophosphate (RuMP) cycle to enable further formaldehyde assimilation. Two major variants of this cycle are known, the transaldolase (Tal) and sedoheptulose bisphosphatase (SBPase), which are named for the enzyme that produces sedoheptulose 7-phosphate, and differ in their ATP requirements. The red moiety denotes the position of assimilated methanol. H6P: D-arabino-3-hexulo-6-phosphate, G3P: glyceraldehyde 3-phosphate
Paper: Improving formaldehyde consumption drives methanol assimilation in engineered E. coli. Benjamin M. Woolston, et al. Nat Commun. 2018;9:2387. PMC6008399, Fig. 1
Pathway figure: The pathway of methanol assimilation in E
